Pathway figure: Wnt signaling pathways in INS-1 cells
Paper: Glucagon-like Peptide-1 Activation of TCF7L2-dependent Wnt Signaling  Enhances Pancreatic Beta Cell  Proliferation. Zhengyu Liu, et al. J Biol Chem. 2008 Mar 28;283(13):8723-8735. PMC2417166, F8
Text mining of the figure suggests these Homo sapiens genes: EGF, GSK3B, CTNNB1, TCF7L2

Caption: Schematic model of Wnt signaling pathways in INS-1 cells. A, basal endogenous signaling in the absence of GLP-1 or other exogenous agonists. B, signaling in response to GLP-1 agonists such as Exd4. The thicker arrow indicates a major pathway of GLP-1/GLP-1R to cAMP/PKA phosphorylating Ser-675 on β-catenin and thereby stabilizing against degradation. The thin arrows with Xs indicate that the pathway designated by the arrow is not involved in GLP-1-activated Wnt signaling at the level of activating gene transcription via β-catenin/TCF7L2. The cross-bar indicates the inhibition of GSK3 activity by Gao and disheveled (DVL), an upstream pathway of canonical Wnt signaling.
